Dawn of a New Era in Atopic Dermatitis Treatment
The Dawn of a New Era in Atopic Dermatitis Treatment. Kazuhiko Yamamura, et al. J Clin Med. 2022 Oct;11(20):6145. PMC9605067, F2

JAK–STAT signaling and oral/topical JAK inhibitors in atopic dermatitis. The JAK protein family (JAK1, JAK2, JAK3, and TYK2) mediates IL-4, IL-13, and IL-31 cytokine signaling via cognate receptors. Activation of JAKs results in the phosphorylation of downstream STAT proteins, followed by their nuclear translocation and activation of target genes. JAK inhibitors inhibit the activity of one or more JAKs, thereby interfering with the JAK–STAT signaling pathway. JAK, Janus kinase; STAT, signal transducer and activator of transcription; TYK2, tyrosine kinase 2; IL, interleukin.
